CRTC3-AS1 (Homo sapiens): relations recorded in Comparative Toxicogenomics Database

CRTC3-AS1 is affected by Aflatoxin B2 alpha [PMID 30157460]; S-(1,2-dichlorovinyl)-L-cysteine [PMID 35811015]; benzo[e]pyrene [PMID 30157460]; lipopolysaccharide [PMID 35811015]; methapyrilene [PMID 30157460].